Type: protein
Organism: Homo sapiens

Curated causal relations that act on it:
1. TRIM4 (E3 ubiquitin-protein ligase TRIM4) down-regulates the quantity of [this protein] by ubiquitination.
  Evidence (PMID 35637527; Homo sapiens): 2: TRIM4 ubiquitinates and degrades the NSP2 protein. Mechanistic studies showed that TRIM4 ubiquitinated modified NSP2 and down-regulated NSP2 expression.

Regulated entity: RTN2
Identifier: O75298
Protein name: Reticulon-2